Regulon: AmrZ regulon
Organism: Pseudomonas aeruginosa PAO1
Source: CollecTF
Regulator gene: G3XCY4, alginate and motility regulator Z

Activated targets (51):
- ftsI (PA4418), penicillin-binding protein 3: site CATGGCGCCACCA at NC_002516.2:4954341-4954353, ChIP-Seq, RNA-Seq, PMID 24603766
- PA4488, hypothetical protein: site CCAGTCGCCATCG at NC_002516.2:5022016-5022028, ChIP-Seq, RNA-Seq, PMID 24603766
- surA (PA0594), chaperone SurA: site CAGTTGGCGACCA at NC_002516.2:655099-655111, ChIP-Seq, RNA-Seq, PMID 24603766; site CAAACGGCCAGTA at NC_002516.2:655127-655139, ChIP-Seq, RNA-Seq, PMID 24603766; site GAAAACGACATCA at NC_002516.2:654082-654094, ChIP-Seq, RNA-Seq, PMID 24603766
- wzx (PA3153), O-antigen translocase: site CAGAGTGACACCA at NC_002516.2:3537728-3537740, ChIP-Seq, RNA-Seq, PMID 24603766
- wbpJ (PA3147), glycosyl transferase WbpJ: site CAGAATGGCAGCA at NC_002516.2:3531431-3531443, ChIP-Seq, RNA-Seq, PMID 24603766; site CAGAATGCTATCG at NC_002516.2:3531466-3531478, ChIP-Seq, RNA-Seq, PMID 24603766
- opr86 (PA3648), outer membrane protein Opr86: site CAGATCGGCATCA at NC_002516.2:4087582-4087594, ChIP-Seq, RNA-Seq, PMID 24603766
- cobO (PA1272), cob(I)yrinic acid a,c-diamide adenosyltransferase: site CACATGGCCTTCG at NC_002516.2:1382772-1382784, ChIP-Seq, RNA-Seq, PMID 24603766
- PA3825, hypothetical protein: site CAAGTGGCGATCA at NC_002516.2:4283385-4283397, ChIP-Seq, RNA-Seq, PMID 24603766
- PA3934, hypothetical protein: site CAGCGCGCCAGCA at NC_002516.2:4410994-4411006, ChIP-Seq, RNA-Seq, PMID 24603766
- PA3854, GIY-YIG nuclease superfamily protein: site CAATACGCCACCA at NC_002516.2:4314822-4314834, ChIP-Seq, RNA-Seq, PMID 24603766
Operon PA3670 to PA3674
  - PA3670, hypothetical protein: site TACATGGCCATCG at NC_002516.2:4114436-4114448, ChIP-Seq, RNA-Seq, PMID 24603766
  - PA3674, hypothetical protein
- PA3276, hypothetical protein: site CTGCAGGCCAGCA at NC_002516.2:3669798-3669810, ChIP-Seq, RNA-Seq, PMID 24603766
- PA0846, sulfate transporter CysZ: site TGCACCGCCATCA at NC_002516.2:924396-924408, ChIP-Seq, RNA-Seq, PMID 24603766
- PA4292, phosphate transporter: site CCCAGGGCCAGCA at NC_002516.2:4815881-4815893, ChIP-Seq, RNA-Seq, PMID 24603766
- PA2313: site ATCATCGCCATCA at NC_002516.2:2550932-2550944, ChIP-Seq, RNA-Seq, PMID 24603766; site CCCATCGCCGGCA at NC_002516.2:2550980-2550992, ChIP-Seq, RNA-Seq, PMID 24603766
- PA1736, acetyl-CoA acetyltransferase: site CACCATGCCATCT at NC_002516.2:1878832-1878844, ChIP-Seq, RNA-Seq, PMID 24603766
- snr1 (PA3032), cytochrome C Snr1: site CGCTTCGCCAGCA at NC_002516.2:3396971-3396983, ChIP-Seq, RNA-Seq, PMID 24603766
Operon PA1510 to PA1509
  - PA1510, hypothetical protein: site CGGATTGGCATCC at NC_002516.2:1639813-1639825, ChIP-Seq, RNA-Seq, PMID 24603766
  - PA1509, hypothetical protein
- pntAA (PA0195), NAD(P) transhydrogenase subunit alpha: site CGAATAGCTAGCA at NC_002516.2:223543-223555, ChIP-Seq, RNA-Seq, PMID 24603766
- PA4915, chemotaxis transducer: site CAGAACGCCAGCC at NC_002516.2:5514314-5514326, ChIP-Seq, RNA-Seq, PMID 24603766
- PA3177, hypothetical protein: site CAAAACGCCATTA at NC_002516.2:3567441-3567453, ChIP-Seq, RNA-Seq, PMID 24603766; site CCGCGCGCCAGCA at NC_002516.2:3567693-3567705, ChIP-Seq, RNA-Seq, PMID 24603766
- PA0947, DNA replication initiation factor: site CCATTTGCCGTCC at NC_002516.2:1034643-1034655, ChIP-Seq, RNA-Seq, PMID 24603766
- PA3818, type III secretion system regulator SuhB: site TCAAACGCCATCG at NC_002516.2:4274440-4274452, ChIP-Seq, RNA-Seq, PMID 24603766
- PA2245: site CAGATCGCCACGC at NC_002516.2:2471925-2471937, ChIP-Seq, RNA-Seq, PMID 24603766
- PA0329, hypothetical protein: site CGGATCGCCGCCG at NC_002516.2:371360-371372, ChIP-Seq, RNA-Seq, PMID 24603766
- PA2072, hypothetical protein: site CGATTCGCCATCC at NC_002516.2:2274727-2274739, ChIP-Seq, RNA-Seq, PMID 24603766; site GCGATTGCCAGCG at NC_002516.2:2274752-2274764, ChIP-Seq, RNA-Seq, PMID 24603766
- ibpA (PA3126), heat-shock protein IbpA: site CGTATCGCCATCA at NC_002516.2:3508749-3508761, ChIP-Seq, RNA-Seq, PMID 24603766
- PA1214, hypothetical protein: site GAGTTCGGCATCA at NC_002516.2:1315553-1315565, ChIP-Seq, RNA-Seq, PMID 24603766
- PA2286, hypothetical protein: site CGCATCACCATCA at NC_002516.2:2513704-2513716, ChIP-Seq, RNA-Seq, PMID 24603766; site CTTCTTGCCATCG at NC_002516.2:2513736-2513748, ChIP-Seq, RNA-Seq, PMID 24603766
- tpiA (PA4748), triosephosphate isomerase: site TTGAGCGCCATCA at NC_002516.2:5333850-5333862, ChIP-Seq, RNA-Seq, PMID 24603766
- ampDh3 (PA0807), protein AmpDh3: site CATAACGCCATCG at NC_002516.2:884553-884565, ChIP-Seq, RNA-Seq, PMID 24603766
- PA1782, serine/threonine-protein kinase: site CACCGCGCCATTA at NC_002516.2:1930816-1930828, ChIP-Seq, RNA-Seq, PMID 24603766
- PA2685, hypothetical protein: site CTATTGGCCAGCC at NC_002516.2:3037916-3037928, ChIP-Seq, RNA-Seq, PMID 24603766
- vreA (PA0674), hypothetical protein: site CACAGTGCCATCA at NC_002516.2:734083-734095, ChIP-Seq, RNA-Seq, PMID 24603766; site CAGATGGCCATCA at NC_002516.2:734112-734124, ChIP-Seq, RNA-Seq, PMID 24603766
- PA4625, hypothetical protein: site CAGGTTGCCGGCG at NC_002516.2:5191076-5191088, ChIP-Seq, RNA-Seq, PMID 24603766
Operon PA3540 to PA3546
  - algD (PA3540), GDP-mannose 6-dehydrogenase AlgD: site CCAATGGCCACTA at NC_002516.2:3962324-3962336, ChIP-Seq, RNA-Seq, PMID 24603766; site GGAAAGGCCATCA at NC_002516.2:3962349-3962361, ChIP-Seq, RNA-Seq, PMID 24603766; site CAAGTTGGTATCA at NC_002516.2:3962360-3962372, ChIP-Seq, RNA-Seq, PMID 24603766; site CCGTTTGATATCA at NC_002516.2:3962375-3962387, ChIP-Seq, RNA-Seq, PMID 24603766
  - alg8 (PA3541), glycosyltransferase alg8
  - alg44 (PA3542), alginate biosynthesis protein Alg44
  - algE (PA3544), alginate production protein AlgE
  - algX (PA3546), alginate biosynthesis protein AlgX
- PA0102, carbonic anhydrase: site CGACAGGCTATCA at NC_002516.2:123646-123658, ChIP-Seq, RNA-Seq, PMID 24603766; site CACGTTGCCAGCT at NC_002516.2:123685-123697, ChIP-Seq, RNA-Seq, PMID 24603766
Operon PA3064 to PA3058
  - pelA (PA3064), hypothetical protein: site CCAACTGCCATCG at NC_002516.2:3431450-3431462, ChIP-Seq, RNA-Seq, PMID 24603766
  - pelB (PA3063), pellicle/biofilm biosynthesis protein PelB
  - pelC (PA3062), pellicle/biofilm biosynthesis outer membrane protein PelC
  - pelD (PA3061), pellicle/biofilm biosynthesis protein PelD
  - pelE (PA3060), pellicle/biofilm biosynthesis protein PelE
  - pelF (PA3059), pellicle/biofilm biosynthesis glycosyltransferase PelF
  - pelG (PA3058), pellicle/biofilm biosynthesis Wzx-like polysaccharide transporter PelG
- PA1784, hypothetical protein: site CATATCGCCAGCC at NC_002516.2:1933019-1933031, ChIP-Seq, RNA-Seq, PMID 24603766; site CAGCTGGCGATCA at NC_002516.2:1933030-1933042, ChIP-Seq, RNA-Seq, PMID 24603766

Repressed targets (92):
Operon PA2231 to PA2241
  - pslA (PA2231), biofilm formation protein PslA: site GCCACTATCGACGAA at NC_002516.2:2453524-2453538, ELISA, EMSA, Multiple sequence alignment (MSA), qRT-PCR [RNA], Western blot (quantitative) expression analysis, PMID 23354748
  - pslB (PA2232), biofilm formation protein PslB
  - pslC (PA2233), biofilm formation protein PslC
  - pslD (PA2234), biofilm formation protein PslD
  - pslE (PA2235), biofilm formation protein PslE
  - pslF (PA2236), biofilm formation protein PslF
  - pslG (PA2237), biofilm formation protein PslG
  - pslH (PA2238), biofilm formation protein PslH
  - pslI (PA2239), biofilm formation protein PslI
  - pslJ (PA2240), biofilm formation protein PslJ
  - pslK (PA2241), biofilm formation protein PslL
- PA4842, hypothetical protein: site CCTATCGCCATGA at NC_002516.2:5436003-5436015, ChIP-Seq, EMSA, RNA-Seq, PMID 24603766; site CTCTATGCTATCA at NC_002516.2:5436016-5436028, ChIP-Seq, EMSA, RNA-Seq, PMID 24603766; site CATAGAGCCATCA at NC_002516.2:5436022-5436034, ChIP-Seq, EMSA, RNA-Seq, PMID 24603766
- PA2867, chemotaxis transducer: site CAAGGCGCCATTA at NC_002516.2:3219563-3219575, ChIP-Seq, RNA-Seq, PMID 24603766; site CGCCTTGCCATTA at NC_002516.2:3219569-3219581, ChIP-Seq, RNA-Seq, PMID 24603766
- PA3691, hypothetical protein: site CAGAACGCCACCT at NC_002516.2:4133889-4133901, ChIP-Seq, RNA-Seq, PMID 24603766
- PA5138, hypothetical protein: site CCTTTTGCCAGCA at NC_002516.2:5787669-5787681, ChIP-Seq, RNA-Seq, PMID 24603766
- PA3235, hypothetical protein: site CGCTTGGCCACCA at NC_002516.2:3623404-3623416, ChIP-Seq, RNA-Seq, PMID 24603766; site CGGATTGGTATCA at NC_002516.2:3623430-3623442, ChIP-Seq, RNA-Seq, PMID 24603766
- PA4222, ABC transporter ATP-binding protein: site CAGGCTGCCATCC at NC_002516.2:4729256-4729268, ChIP-Seq, RNA-Seq, PMID 24603766; site CAGATCGATATCG at NC_002516.2:4729277-4729289, ChIP-Seq, RNA-Seq, PMID 24603766
- PA4677, hypothetical protein: site CAGAAGGCCAGCC at NC_002516.2:5247561-5247573, ChIP-Seq, RNA-Seq, PMID 24603766; site CAACTAGCTATCA at NC_002516.2:5247586-5247598, ChIP-Seq, RNA-Seq, PMID 24603766; site CTAGTTGCCGGCA at NC_002516.2:5247592-5247604, ChIP-Seq, RNA-Seq, PMID 24603766
- fleQ (PA1097), transcriptional regulator FleQ: site CACAAAGCCATGA at NC_002516.2:1187311-1187323, ChIP-Seq, RNA-Seq, PMID 24603766
- PA0172, hypothetical protein: site TATTTCGCCATTA at NC_002516.2:196874-196886, ChIP-Seq, RNA-Seq, PMID 24603766; site CTGCTCGCCATCA at NC_002516.2:196901-196913, ChIP-Seq, RNA-Seq, PMID 24603766
- PA5167, C4-dicarboxylate-binding protein: site TCATTCGCCATCA at NC_002516.2:5816938-5816950, ChIP-Seq, RNA-Seq, PMID 24603766; site CCGTTCGCCATCC at NC_002516.2:5816969-5816981, ChIP-Seq, RNA-Seq, PMID 24603766
- PA1657, hypothetical protein: site CCGATCGCCAGTA at NC_002516.2:1805318-1805330, ChIP-Seq, RNA-Seq, PMID 24603766
- PA0038, hypothetical protein: site CAAATCGCCAGCG at NC_002516.2:40091-40103, ChIP-Seq, RNA-Seq, PMID 24603766
- PA3722, hypothetical protein: site CATATTGCCATTA at NC_002516.2:4167578-4167590, ChIP-Seq, RNA-Seq, PMID 24603766
- PA1941, hypothetical protein: site CAATATGCCAACG at NC_002516.2:2125838-2125850, ChIP-Seq, RNA-Seq, PMID 24603766; site CAGCTTGCCAATA at NC_002516.2:2125846-2125858, ChIP-Seq, RNA-Seq, PMID 24603766; site CAAGCTGCTATCA at NC_002516.2:2125852-2125864, ChIP-Seq, RNA-Seq, PMID 24603766
- PA4324, hypothetical protein: site TCCAGCGCCATCA at NC_002516.2:4853978-4853990, ChIP-Seq, RNA-Seq, PMID 24603766; site CGAAATGCCATTA at NC_002516.2:4854009-4854021, ChIP-Seq, RNA-Seq, PMID 24603766; site CATTTCGCTATGA at NC_002516.2:4854015-4854027, ChIP-Seq, RNA-Seq, PMID 24603766
Operon PA1680 to PA1679
  - PA1680, hypothetical protein: site CAAAGCGCTATCA at NC_002516.2:1830779-1830791, ChIP-Seq, RNA-Seq, PMID 24603766
  - PA1679, hypothetical protein
- PA0938, hypothetical protein: site CATTATGCTATCG at NC_002516.2:1028084-1028096, ChIP-Seq, RNA-Seq, PMID 24603766
- PA2462, hypothetical protein: site CAGGTTGCCATCA at NC_002516.2:2773471-2773483, ChIP-Seq, RNA-Seq, PMID 24603766; site CAGTGTGCCAGCG at NC_002516.2:2776165-2776177, ChIP-Seq, RNA-Seq, PMID 24603766
- pctC (PA4307), chemotactic transducer PctC: site CACAGTGCCATTA at NC_002516.2:4831249-4831261, ChIP-Seq, RNA-Seq, PMID 24603766
- PA4683, hypothetical protein: site CATCTGGCTATCA at NC_002516.2:5252613-5252625, ChIP-Seq, RNA-Seq, PMID 24603766
- flp (PA4306), type IVb pilin Flp: site CAAAACGCCATCA at NC_002516.2:4830883-4830895, ChIP-Seq, RNA-Seq, PMID 24603766
- flgE (PA1080), flagellar hook protein FlgE: site CAGCTCGCCGCCG at NC_002516.2:1165779-1165791, ChIP-Seq, RNA-Seq, PMID 24603766
- PA4844, chemotaxis transducer: site CAAAAGGCCATTA at NC_002516.2:5437705-5437717, ChIP-Seq, RNA-Seq, PMID 24603766; site CCTTTTGTCATCA at NC_002516.2:5437711-5437723, ChIP-Seq, RNA-Seq, PMID 24603766
- PA3951, hypothetical protein: site CAGTGGGCCACCA at NC_002516.2:4432550-4432562, ChIP-Seq, RNA-Seq, PMID 24603766
- PA3413, hypothetical protein: site CAATGCGCCAGCA at NC_002516.2:3819900-3819912, ChIP-Seq, RNA-Seq, PMID 24603766
- PA1331, hypothetical protein: site TCAATGGCCATCA at NC_002516.2:1444640-1444652, ChIP-Seq, RNA-Seq, PMID 24603766
- PA1664, hypothetical protein: site GAACTTGCCATCG at NC_002516.2:1814426-1814438, ChIP-Seq, RNA-Seq, PMID 24603766; site CAGTTTCCCATCG at NC_002516.2:1814466-1814478, ChIP-Seq, RNA-Seq, PMID 24603766
- PA4033, hypothetical protein: site CAAATAGCCATTA at NC_002516.2:4514009-4514021, ChIP-Seq, RNA-Seq, PMID 24603766
- PA0494, acetyl-CoA carboxylase biotin carboxylase subunit: site CGAATCGCGATCC at NC_002516.2:553118-553130, ChIP-Seq, RNA-Seq, PMID 24603766
- PA3353, hypothetical protein: site CACAGTGCTATCA at NC_002516.2:3763677-3763689, ChIP-Seq, RNA-Seq, PMID 24603766
- PA4520, chemotaxis transducer: site CGAAAGGCCACTA at NC_002516.2:5063829-5063841, ChIP-Seq, RNA-Seq, PMID 24603766
- PA2567, hypothetical protein: site CACAATGACATCA at NC_002516.2:2902162-2902174, ChIP-Seq, RNA-Seq, PMID 24603766
- PA3401, hypothetical protein: site CAGTTCGCCGCCA at NC_002516.2:3806654-3806666, ChIP-Seq, RNA-Seq, PMID 24603766
Operon PA1101 to PA1102
  - fliF (PA1101), flagellar MS-ring protein: site ACGATCGCCATCA at NC_002516.2:1193030-1193042, ChIP-Seq, RNA-Seq, PMID 24603766; site CTGGTCGCCACCA at NC_002516.2:1193047-1193059, ChIP-Seq, RNA-Seq, PMID 24603766
  - fliG (PA1102), flagellar motor switch protein FliG
- PA4331, hypothetical protein: site CTGTTCGCCAGCT at NC_002516.2:4860844-4860856, ChIP-Seq, RNA-Seq, PMID 24603766
- PA3019, ABC transporter ATP-binding protein: site CAGGTGGCCACGA at NC_002516.2:3381054-3381066, ChIP-Seq, RNA-Seq, PMID 24603766
- PA1939, hypothetical protein: site CCCTTCGCTACCA at NC_002516.2:2122761-2122773, ChIP-Seq, RNA-Seq, PMID 24603766
- PA1668, hypothetical protein: site CGGATCGCCTCCA at NC_002516.2:1817756-1817768, ChIP-Seq, RNA-Seq, PMID 24603766; site CAGCATGCCATCG at NC_002516.2:1817794-1817806, ChIP-Seq, RNA-Seq, PMID 24603766
Operon PA1668 to PA1669
  - PA1669, hypothetical protein: site CAGTACGGCATCC at NC_002516.2:1817827-1817839, ChIP-Seq, RNA-Seq, PMID 24603766
- PA1738, transcriptional regulator: site CTATTCGGCAGCA at NC_002516.2:1883562-1883574, ChIP-Seq, RNA-Seq, PMID 24603766
- PA4639, hypothetical protein: site CGAATGGCCGGCA at NC_002516.2:5207647-5207659, ChIP-Seq, RNA-Seq, PMID 24603766
- PA3921, transcriptional regulator: site CAAATAGCCATCA at NC_002516.2:4394418-4394430, ChIP-Seq, RNA-Seq, PMID 24603766
- PA2282, hypothetical protein: site CACTTTGCTATCA at NC_002516.2:2510623-2510635, ChIP-Seq, RNA-Seq, PMID 24603766
- PA2894, hypothetical protein: site CAATTGGCCATAC at NC_002516.2:3249810-3249822, ChIP-Seq, RNA-Seq, PMID 24603766; site CAGTCTGCCGTCA at NC_002516.2:3249832-3249844, ChIP-Seq, RNA-Seq, PMID 24603766; site CAGACTGCAACCA at NC_002516.2:3249838-3249850, ChIP-Seq, RNA-Seq, PMID 24603766
- aer (PA1561), aerotaxis receptor Aer: site CAGAAGGCCAACG at NC_002516.2:1699017-1699029, ChIP-Seq, RNA-Seq, PMID 24603766
- PA3311, signaling protein: site CACAATGCCACCC at NC_002516.2:3712665-3712677, ChIP-Seq, RNA-Seq, PMID 24603766
- PA0691, hypothetical protein: site GAGGTTGCCACCA at NC_002516.2:759481-759493, ChIP-Seq, RNA-Seq, PMID 24603766
- PA1107, hypothetical protein: site CAGCACGCCATCG at NC_002516.2:1199907-1199919, ChIP-Seq, RNA-Seq, PMID 24603766; site CGCTGTGCCATCA at NC_002516.2:1199967-1199979, ChIP-Seq, RNA-Seq, PMID 24603766
- PA4981, amino acid permease: site CTTTCCGCCATCA at NC_002516.2:5594309-5594321, ChIP-Seq, RNA-Seq, PMID 24603766; site ACGATGGCCAGCA at NC_002516.2:5594326-5594338, ChIP-Seq, RNA-Seq, PMID 24603766
- roxR (PA4493), DNA-binding response regulator RoxR: site CAGAGTGCCGCCA at NC_002516.2:5029019-5029031, ChIP-Seq, RNA-Seq, PMID 24603766
- PA4929, hypothetical protein: site CAAATTGCCATCA at NC_002516.2:5531025-5531037, ChIP-Seq, RNA-Seq, PMID 24603766; site CATTTCGCCACCT at NC_002516.2:5531036-5531048, ChIP-Seq, RNA-Seq, PMID 24603766
- pobA (PA0247), 4-hydroxybenzoate 3-monooxygenase: site CAAGTCGCCATCA at NC_002516.2:280737-280749, ChIP-Seq, RNA-Seq, PMID 24603766
- oprO (PA3280), pyrophosphate-specific outer membrane porin OprO: site CAATCTGCCATCG at NC_002516.2:3674439-3674451, ChIP-Seq, RNA-Seq, PMID 24603766; site CAGATTGCAGCCA at NC_002516.2:3674445-3674457, ChIP-Seq, RNA-Seq, PMID 24603766; site CAATTTGGCTGCA at NC_002516.2:3674450-3674462, ChIP-Seq, RNA-Seq, PMID 24603766
- exoT (PA0044), exoenzyme T: site CACCTCGGCATCG at NC_002516.2:59580-59592, ChIP-Seq, RNA-Seq, PMID 24603766; site CCGAGCGCCATCA at NC_002516.2:59591-59603, ChIP-Seq, RNA-Seq, PMID 24603766
- bifA (PA4367), protein BifA: site CAAGAGGCTATCA at NC_002516.2:4894385-4894397, ChIP-Seq, RNA-Seq, PMID 24603766
Operon PA4300 to PA4297
  - tadC (PA4300), type II secretion system protein TadC: site CCGACCGCCATCA at NC_002516.2:4824986-4824998, ChIP-Seq, RNA-Seq, PMID 24603766
  - tadG (PA4297), hypothetical protein
- PA4392, hypothetical protein: site CACCTGGCCGGCA at NC_002516.2:4921824-4921836, ChIP-Seq, RNA-Seq, PMID 24603766; site CAGCTTGCCGCCG at NC_002516.2:4921854-4921866, ChIP-Seq, RNA-Seq, PMID 24603766
- putP (PA0783), sodium/proline symporter PutP: site CACAGCGCCATCA at NC_002516.2:853719-853731, ChIP-Seq, RNA-Seq, PMID 24603766
- PA3039, transporter: site GCCATCGCCACCA at NC_002516.2:3402741-3402753, ChIP-Seq, RNA-Seq, PMID 24603766; site CAGCTTGCCGTCG at NC_002516.2:3402752-3402764, ChIP-Seq, RNA-Seq, PMID 24603766
- exoS (PA3841), exoenzyme S: site CCAAGCGCCATCA at NC_002516.2:4303694-4303706, ChIP-Seq, RNA-Seq, PMID 24603766; site CACTTCGGCGTCA at NC_002516.2:4303705-4303717, ChIP-Seq, RNA-Seq, PMID 24603766
- PA0252, hypothetical protein: site CAATCGGCCAGCA at NC_002516.2:284111-284123, ChIP-Seq, RNA-Seq, PMID 24603766
- pvdJ (PA2400), pyoverdine biosynthesis protein PvdJ: site CGGCTTGCCGCCA at NC_002516.2:2669355-2669367, ChIP-Seq, RNA-Seq, PMID 24603766
- pscL (PA1725), type III secretion system protein: site CAGCTCGACAGCG at NC_002516.2:1865826-1865838, ChIP-Seq, RNA-Seq, PMID 24603766
- PA1473, hypothetical protein: site CCATGCGCCATCA at NC_002516.2:1600752-1600764, ChIP-Seq, RNA-Seq, PMID 24603766
- PA1873, hypothetical protein: site CAAAGCGTCATCG at NC_002516.2:2035985-2035997, ChIP-Seq, RNA-Seq, PMID 24603766
- PA0338, hypothetical protein: site CAGCACGCGATCA at NC_002516.2:381724-381736, ChIP-Seq, RNA-Seq, PMID 24603766; site CTGGTTGCCAGCG at NC_002516.2:381752-381764, ChIP-Seq, RNA-Seq, PMID 24603766
- PA3215, transcriptional regulator: site CGAATCGGCGTCA at NC_002516.2:3604632-3604644, ChIP-Seq, RNA-Seq, PMID 24603766
- PA4606, hypothetical protein: site TTCATCGCCAGCA at NC_002516.2:5165671-5165683, ChIP-Seq, RNA-Seq, PMID 24603766
- foxA (PA2466), ferrioxamine receptor FoxA: site CAGATCGCCACCA at NC_002516.2:2784728-2784740, ChIP-Seq, RNA-Seq, PMID 24603766; site CAGGTAGCCATCG at NC_002516.2:2784753-2784765, ChIP-Seq, RNA-Seq, PMID 24603766
- PA2992, hypothetical protein: site CGCATCGCTATCG at NC_002516.2:3351003-3351015, ChIP-Seq, RNA-Seq, PMID 24603766
- purU1 (PA4314), formyltetrahydrofolate deformylase: site CGAAAGGCCGCCA at NC_002516.2:4843574-4843586, ChIP-Seq, RNA-Seq, PMID 24603766
- braD (PA1073), branched-chain amino acid ABC transporter permease BraD: site TTCATCGCCATCA at NC_002516.2:1161424-1161436, ChIP-Seq, RNA-Seq, PMID 24603766; site TACATCGCCTTCA at NC_002516.2:1161433-1161445, ChIP-Seq, RNA-Seq, PMID 24603766
- PA2461, hypothetical protein: site CAAATTGCTGCCG at NC_002516.2:2762565-2762577, ChIP-Seq, RNA-Seq, PMID 24603766
- PA0264: site GGAATTGGCATCA at NC_002516.2:299136-299148, ChIP-Seq, RNA-Seq, PMID 24603766
- bkdB (PA2249), branched-chain alpha-keto acid dehydrogenase complex lipoamide acyltransferase: site TCGATGGCCACCA at NC_002516.2:2475022-2475034, ChIP-Seq, RNA-Seq, PMID 24603766
- PA3190, sugar ABC transporter substrate-binding protein: site CGGAAGGCTATCG at NC_002516.2:3581021-3581033, ChIP-Seq, RNA-Seq, PMID 24603766
- wbpZ (PA5447), glycosyltransferase WbpZ: site CCCATTGGCATCA at NC_002516.2:6137261-6137273, ChIP-Seq, RNA-Seq, PMID 24603766
- zipA (PA1528), cell division protein ZipA: site CTGAAGGCCAGCA at NC_002516.2:1664462-1664474, ChIP-Seq, RNA-Seq, PMID 24603766

Targets with both effects (1):
- amrZ (PA3385), alginate and motility regulator Z: site CGTTTTGCCAGTA at NC_002516.2:3791190-3791202, ChIP-Seq, RNA-Seq, PMID 24603766; site CAAAACGCCGGCA at NC_002516.2:3791196-3791208, ChIP-Seq, RNA-Seq, PMID 24603766; site TGCCAGTACCAGCT at NC_002516.2:3791184-3791197, Beta-gal reporter assay, Copper-phenanthroline footprinting, EMSA, PMID 15968052; site TGGCAAAACGCCGG at NC_002516.2:3791193-3791206, Beta-gal reporter assay, Copper-phenanthroline footprinting, EMSA, PMID 15968052; site GGCCATCATCCAAC at NC_002516.2:3791124-3791137, Beta-gal reporter assay, Copper-phenanthroline footprinting, EMSA, PMID 15968052
